Reaction catalysed:
- an alpha-amino acid ester + H2O = an alpha-amino acid + an alcohol + H(+)
Rhea reactions: an alpha-amino acid ester + H2O = an alpha-amino acid + an alcohol + H(+) (RHEA:17241)

This is EC 3.1.1.43, alpha-amino-acid esterase.
Other names: alpha-amino-acid ester hydrolase
Class: Hydrolases (EC 3.-.-.-) > Acting on ester bonds (EC 3.1.-.-) > Carboxylic ester hydrolases (EC 3.1.1.-)
Comments:
- Also catalyzes alpha-aminoacyl transfer to a number of amine nucleophiles.
